# non-reducing end alpha-L-arabinofuranosidase
EC 3.2.1.55
Class: Hydrolases > Glycosylases > Glycosidases, i.e. enzymes that hydrolyse O- and S-glycosyl compounds
Systematic name: alpha-L-arabinofuranoside non-reducing end alpha-L-arabinofuranosidase
Also called: arabinosidase (ambiguous); alpha-arabinosidase; alpha-L-arabinosidase; alpha-arabinofuranosidase; polysaccharide alpha-L-arabinofuranosidase; alpha-L-arabinofuranoside hydrolase; L-arabinosidase (ambiguous); alpha-L-arabinanase

Reaction
* Hydrolysis of terminal non-reducing alpha-L-arabinofuranoside residues in alpha-L-arabinosides.

Reactions in KEGG
* Arabinan + H2O <=> Arabinan + L-Arabinose (R01762)

Pathways
* Amino sugar and nucleotide sugar metabolism (map00520)
* Metabolic pathways (map01100)

Comment
* The enzyme acts on alpha-L-arabinofuranosides, alpha-L-arabinans containing (1,3)- and/or (1,5)-linkages, arabinoxylans and arabinogalactans. Some beta-galactosidases (EC 3.2.1.23) and beta-D-fucosidases (EC 3.2.1.38) also hydrolyse alpha-L-arabinosides. cf. EC 3.2.1.185, non-reducing end beta-L-arabinofuranosidase.

Orthologs
* alpha-L-arabinofuranosidase (abfA, K01209): Arabidopsis ASD1, ASD2
* arabinoxylan arabinofuranohydrolase (xynD, K15921)
* non-reducing end alpha-L-arabinofuranosidase (abf1, K20844)

History
* EC 3.2.1.55 created 1972, modified 1976 (EC 3.2.1.79 created 1972, incorporated 1976), modified 2013

References
* Tagawa K and Kaji A. Preparation of L-arabinose-containing polysaccharides and the action of an alpha-L-arabinofuranosidase on these polysaccharides. Carbohydr Res 11:293-301 (1969)
* Kaji A and Tagawa K. Purification, crystallization and amino acid composition of alpha-L-arabinofuranosidase from Aspergillus niger. Biochim Biophys Acta 207:456-64 (1970) PMID:5452669
* Kaji A and Yoshihara O. Properties of purified  -L-arabinofuranosidase from Corticium rolfsii. Biochim Biophys Acta 250:367-71 (1971) PMID:5143344
* Margolles-Clark E et al. Cloning of genes encoding alpha-L-arabinofuranosidase and beta-xylosidase from Trichoderma reesei by expression in Saccharomyces cerevisiae. Appl Environ Microbiol 62:3840-6 (1996) PMID:8837440
* Inacio JM et al. Two distinct arabinofuranosidases contribute to arabino-oligosaccharide degradation in Bacillus subtilis. Microbiology 154:2719-29 (2008) PMID:18757805
